Curated chemical-gene interactions, Comparative Toxicogenomics Database
Organism: Salmo salar

Effects on cell and tissue processes:
- [Dichlorodiphenyl Dichloroethylene affects regulation of cellular amino acid metabolic process] which results in increased abundance of the compound, in Hepatocytes, Cells, Cultured (PMID 29148584)

Compound: N-acetylhistidine (MeSH C023495)
